dichlorodifluoromethane
Homo sapiens, Comparative Toxicogenomics Database, MeSH C007782

Effects on cell and tissue processes:
- dichlorodifluoromethane affects erythrocyte homeostasis, in Erythrocytes (PMID 17107857)
